A drug

[Properties]
  Formula: C16H19N3O5
  Exact mass: 333.1325
  Mol weight: 333.34

[Efficacy]
  Antibacterial

Name of this drug: Golotimod (USAN/INN)
KEGG drug D08928

[Comment]
  Golotimod is an immunomodulating dipeptide (gamma-D-glutamyl-L-tryptophan).
  Treatment of infectious disease

[Cross-references]
  CAS: 229305-39-9
  PubChem: 96025611
  ChEBI: 177459
  LigandBox: D08928
